Lipopolysaccharides (part 33 of 46)
Homo sapiens, Comparative Toxicogenomics Database, MeSH D008070

- Hydrocortisone inhibits the reaction [Lipopolysaccharides affects the localization of RELA protein] (PMID 15358673)
- Ibuprofen inhibits the reaction [Lipopolysaccharides results in increased expression of RELA protein] (PMID 10328874)
- indole-3-carbinol inhibits the reaction [Lipopolysaccharides results in increased activity of RELA protein] (PMID 15811958)
- (+)-JQ1 compound inhibits the reaction [Lipopolysaccharides results in increased phosphorylation of RELA protein] (PMID 25656449)
- Levamisole inhibits the reaction [Lipopolysaccharides affects the localization of and results in increased activity of RELA protein] (PMID 15047127)
- lipid A precursors, bacterial inhibits the reaction [Lipopolysaccharides results in increased phosphorylation of RELA protein] (PMID 28223195)
- Lipopolysaccharides affects the localization of and affects the activity of RELA protein (PMID 14572605)
- Lipopolysaccharides affects the localization of and results in increased activity of RELA protein (PMID 15047127)
- [Lipopolysaccharides co-treated with Adenosine Triphosphate] results in increased phosphorylation of and affects the localization of RELA protein (PMID 34217685)
- Lipopolysaccharides inhibits the reaction [7-difluoromethyl-5,4'-dimethoxygenistein results in decreased phosphorylation of RELA protein] (PMID 32186776)
- Lipopolysaccharides inhibits the reaction [bisphenol A results in increased expression of RELA protein] (PMID 30112920)
- Lipopolysaccharides inhibits the reaction [swietenine inhibits the reaction [Glucose results in increased expression of RELA protein]] (PMID 36066211)
- Lipopolysaccharides promotes the reaction [Acrolein results in increased phosphorylation of RELA protein] (PMID 36055550)
- Lipopolysaccharides promotes the reaction [Glucose results in increased expression of RELA protein] (PMID 36066211)
- Lipopolysaccharides results in increased expression of and affects the localization of RELA protein (PMID 29217270, 32612008)
- Lipopolysaccharides results in increased phosphorylation of and affects the localization of RELA protein (PMID 25448682, 34152691)
- Lipopolysaccharides results in increased secretion of and affects the localization of RELA protein (PMID 21729627)
- lipoxin A4 inhibits the reaction [Lipopolysaccharides affects the localization of RELA protein] (PMID 23063943)
- lixisenatide inhibits the reaction [Lipopolysaccharides results in decreased expression of RELA mRNA] (PMID 38229325)
- lixisenatide inhibits the reaction [Lipopolysaccharides results in decreased expression of RELA protein] (PMID 38229325)
- lixisenatide inhibits the reaction [Lipopolysaccharides results in increased phosphorylation of RELA protein] (PMID 38229325)
- Luteolin inhibits the reaction [[Lipopolysaccharides co-treated with Adenosine Triphosphate] results in increased phosphorylation of and affects the localization of RELA protein] (PMID 34217685)
- mancozeb inhibits the reaction [Lipopolysaccharides affects the localization of and results in increased activity of RELA protein] (PMID 16112155)
- Medroxyprogesterone Acetate inhibits the reaction [Hydrocortisone inhibits the reaction [Lipopolysaccharides affects the localization of RELA protein]] (PMID 15358673)
- Medroxyprogesterone Acetate inhibits the reaction [Lipopolysaccharides affects the localization of RELA protein] (PMID 15358673)
- Melitten inhibits the reaction [Lipopolysaccharides results in increased localization of RELA protein] (PMID 18507870)
- Mifepristone inhibits the reaction [Medroxyprogesterone Acetate inhibits the reaction [Lipopolysaccharides affects the localization of RELA protein]] (PMID 15358673)
- monophosphoryl lipid A inhibits the reaction [USP18 protein inhibits the reaction [Lipopolysaccharides results in increased phosphorylation of RELA protein]] (PMID 33930521)
- [Nickel co-treated with Lipopolysaccharides] affects the localization of RELA protein (PMID 22287454)
- oxybutynin inhibits the reaction [Lipopolysaccharides results in increased phosphorylation of RELA protein] (PMID 38009396)
- Ozone promotes the reaction [Lipopolysaccharides results in increased localization of RELA protein] (PMID 23665308)
- perfluorooctane sulfonic acid inhibits the reaction [Lipopolysaccharides results in increased activity of RELA protein] (PMID 21075133)
- perfluorooctane sulfonic acid inhibits the reaction [Lipopolysaccharides results in increased phosphorylation of RELA protein] (PMID 21075133)
- perfluorooctanoic acid inhibits the reaction [Lipopolysaccharides results in increased phosphorylation of RELA protein] (PMID 21075133)
- Plant Extracts inhibits the reaction [Lipopolysaccharides results in increased expression of and affects the localization of RELA protein] (PMID 29217270)
- Progesterone inhibits the reaction [Lipopolysaccharides affects the localization of RELA protein] (PMID 15358673)
- Progesterone inhibits the reaction [Lipopolysaccharides results in increased activity of RELA protein] (PMID 22615136)
- pyrazolanthrone inhibits the reaction [Bee Venoms inhibits the reaction [Lipopolysaccharides results in increased localization of RELA protein]] (PMID 18507870)
- pyrazolanthrone inhibits the reaction [Melitten inhibits the reaction [Lipopolysaccharides results in increased localization of RELA protein]] (PMID 18507870)
- pyrrolidine dithiocarbamic acid inhibits the reaction [Lipopolysaccharides results in increased activity of RELA protein] (PMID 11739238)
- RELA protein inhibits the reaction [Lipopolysaccharides results in increased expression of and results in increased activity of SESN2 protein] (PMID 25637945)
- Resveratrol inhibits the reaction [Lipopolysaccharides affects the localization of RELA protein] (PMID 22771391)
- Resveratrol promotes the reaction [[Adenosine Triphosphate co-treated with Lipopolysaccharides] affects the localization of RELA protein] (PMID 24149798)
- RHOA mutant form inhibits the reaction [Lipopolysaccharides results in increased phosphorylation of RELA protein] (PMID 22226621)
- RIGI protein affects the reaction [Lipopolysaccharides affects the localization of RELA protein] (PMID 27183587)
- Selenocysteine inhibits the reaction [Lipopolysaccharides affects the localization of and affects the activity of RELA protein] (PMID 14572605)
- Selenomethionine inhibits the reaction [Lipopolysaccharides affects the localization of and affects the activity of RELA protein] (PMID 14572605)
- semaglutide inhibits the reaction [Lipopolysaccharides results in increased phosphorylation of RELA protein] (PMID 36075570)
- Sirolimus inhibits the reaction [Lipopolysaccharides affects the localization of RELA protein] (PMID 18789402)
- Sirolimus inhibits the reaction [Lipopolysaccharides results in increased localization of RELA protein] (PMID 22003094)
- Sirolimus inhibits the reaction [Lipopolysaccharides results in increased phosphorylation of RELA protein] (PMID 22003094)
- Sodium Salicylate inhibits the reaction [Lipopolysaccharides results in increased expression of RELA protein] (PMID 10328874)
- ST2825 inhibits the reaction [Acrolein promotes the reaction [Lipopolysaccharides results in increased phosphorylation of RELA protein]] (PMID 36055550)
- ST2825 inhibits the reaction [Lipopolysaccharides promotes the reaction [Acrolein results in increased phosphorylation of RELA protein]] (PMID 36055550)
- Sulfasalazine inhibits the reaction [Lipopolysaccharides results in increased activity of RELA protein] (PMID 12135912)
- Sulindac inhibits the reaction [Lipopolysaccharides results in increased expression of RELA protein] (PMID 10328874)
- surfactin peptide results in decreased susceptibility to [Lipopolysaccharides affects the localization of RELA protein] (PMID 20833156)
- Telmisartan inhibits the reaction [Lipopolysaccharides results in increased localization of RELA protein] (PMID 22124178)
- [Tetradecanoylphorbol Acetate co-treated with Calcimycin] inhibits the reaction [semaglutide inhibits the reaction [Lipopolysaccharides results in increased phosphorylation of RELA protein]] (PMID 36075570)
- TLR4 affects the reaction [Lipopolysaccharides affects the localization of RELA protein] (PMID 21616060)
- Tolterodine Tartrate inhibits the reaction [Lipopolysaccharides results in increased phosphorylation of RELA protein] (PMID 37702107)
- Tosyllysine Chloromethyl Ketone inhibits the reaction [Lipopolysaccharides results in increased activity of RELA protein] (PMID 11739238)
- Tosylphenylalanyl Chloromethyl Ketone inhibits the reaction [Lipopolysaccharides results in increased activity of RELA protein] (PMID 10640779)
- toxB protein, Clostridium difficile inhibits the reaction [Lipopolysaccharides results in increased phosphorylation of RELA protein] (PMID 22226621)
- USP18 protein inhibits the reaction [Lipopolysaccharides results in increased phosphorylation of RELA protein] (PMID 33930521)
- Vorinostat inhibits the reaction [Lipopolysaccharides affects the localization of RELA protein] (PMID 20421217)
- Y 27632 inhibits the reaction [Lipopolysaccharides results in increased phosphorylation of RELA protein] (PMID 22226621)
- zinc protoporphyrin inhibits the reaction [Cilostazol inhibits the reaction [Lipopolysaccharides results in increased expression of RELA protein]] (PMID 20131233)
- zinc protoporphyrin inhibits the reaction [cobaltiprotoporphyrin inhibits the reaction [Lipopolysaccharides results in increased expression of RELA protein]] (PMID 20131233)
- phenethyl isothiocyanate inhibits the reaction [Lipopolysaccharides results in increased expression of RELB mRNA] (PMID 23724058)
- [S-(1,2-dichlorovinyl)cysteine affects the susceptibility to Lipopolysaccharides] which results in increased expression of RELB mRNA (PMID 35811015)
- [S-(1,2-dichlorovinyl)cysteine co-treated with Lipopolysaccharides] results in increased expression of RELB mRNA (PMID 35811015)
- Sodium Benzoate inhibits the reaction [Lipopolysaccharides results in increased expression of RELB mRNA] (PMID 36849798)
- Sodium Benzoate inhibits the reaction [Lipopolysaccharides results in increased expression of RELB protein] (PMID 36849798)
- [S-(1,2-dichlorovinyl)cysteine affects the susceptibility to Lipopolysaccharides] which results in increased expression of REM1 mRNA (PMID 35811015)
- [S-(1,2-dichlorovinyl)cysteine co-treated with Lipopolysaccharides] results in decreased expression of REP15 mRNA (PMID 35811015)
- [S-(1,2-dichlorovinyl)cysteine co-treated with Lipopolysaccharides] results in decreased expression of RET mRNA (PMID 35811015)
- [S-(1,2-dichlorovinyl)cysteine affects the susceptibility to Lipopolysaccharides] which results in increased expression of RETREG1 mRNA (PMID 35811015)
- Plant Extracts affects the reaction [Lipopolysaccharides affects the expression of RFC3 mRNA] (PMID 28070326)
- [S-(1,2-dichlorovinyl)cysteine co-treated with Lipopolysaccharides] results in increased expression of RFFL mRNA (PMID 35811015)
- S-(1,2-dichlorovinyl)cysteine inhibits the reaction [Lipopolysaccharides results in increased expression of RFLNA mRNA] (PMID 35811015)
- [S-(1,2-dichlorovinyl)cysteine affects the susceptibility to Lipopolysaccharides] which results in increased expression of RFTN1 mRNA (PMID 35811015)
- [S-(1,2-dichlorovinyl)cysteine co-treated with Lipopolysaccharides] results in increased expression of RFTN2 mRNA (PMID 35811015)
- [S-(1,2-dichlorovinyl)cysteine affects the susceptibility to Lipopolysaccharides] which results in increased expression of RFX6 mRNA (PMID 35811015)
- [S-(1,2-dichlorovinyl)cysteine co-treated with Lipopolysaccharides] results in increased expression of RFX6 mRNA (PMID 35811015)
- [S-(1,2-dichlorovinyl)cysteine affects the susceptibility to Lipopolysaccharides] which results in increased expression of RGCC mRNA (PMID 35811015)
- [S-(1,2-dichlorovinyl)cysteine affects the susceptibility to Lipopolysaccharides] which results in increased expression of RGPD1 mRNA (PMID 35811015)
- [S-(1,2-dichlorovinyl)cysteine affects the susceptibility to Lipopolysaccharides] which results in increased expression of RGPD2 mRNA (PMID 35811015)
- [S-(1,2-dichlorovinyl)cysteine co-treated with Lipopolysaccharides] results in increased expression of RGPD2 mRNA (PMID 35811015)
- [S-(1,2-dichlorovinyl)cysteine affects the susceptibility to Lipopolysaccharides] which results in increased expression of RGS14 mRNA (PMID 35811015)
- [S-(1,2-dichlorovinyl)cysteine co-treated with Lipopolysaccharides] results in decreased expression of RGS14 mRNA (PMID 35811015)
- S-(1,2-dichlorovinyl)cysteine inhibits the reaction [Lipopolysaccharides results in increased expression of RGS16 mRNA] (PMID 35811015)
- [S-(1,2-dichlorovinyl)cysteine affects the susceptibility to Lipopolysaccharides] which results in increased expression of RGS18 mRNA (PMID 35811015)
- [S-(1,2-dichlorovinyl)cysteine co-treated with Lipopolysaccharides] results in decreased expression of RGS18 mRNA (PMID 35811015)
- [S-(1,2-dichlorovinyl)cysteine co-treated with Lipopolysaccharides] results in decreased expression of RGS19 mRNA (PMID 35811015)
- [S-(1,2-dichlorovinyl)cysteine affects the susceptibility to Lipopolysaccharides] which results in increased expression of RGS20 mRNA (PMID 35811015)
- [S-(1,2-dichlorovinyl)cysteine affects the susceptibility to Lipopolysaccharides] which results in increased expression of RGS4 mRNA (PMID 35811015)
- [S-(1,2-dichlorovinyl)cysteine co-treated with Lipopolysaccharides] results in decreased expression of RGS4 mRNA (PMID 35811015)
- [S-(1,2-dichlorovinyl)cysteine affects the susceptibility to Lipopolysaccharides] which results in increased expression of RGS7BP mRNA (PMID 35811015)
- [S-(1,2-dichlorovinyl)cysteine affects the susceptibility to Lipopolysaccharides] which results in increased expression of RGS9 mRNA (PMID 35811015)
- [S-(1,2-dichlorovinyl)cysteine affects the susceptibility to Lipopolysaccharides] which results in increased expression of RHCG mRNA (PMID 35811015)
- [S-(1,2-dichlorovinyl)cysteine co-treated with Lipopolysaccharides] results in increased expression of RHCG mRNA (PMID 35811015)
- [S-(1,2-dichlorovinyl)cysteine co-treated with Lipopolysaccharides] results in increased expression of RHD mRNA (PMID 35811015)
- farnesyl pyrophosphate inhibits the reaction [Simvastatin inhibits the reaction [Lipopolysaccharides results in decreased activity of RHOA protein]] (PMID 18625914)
- geranylgeranyl pyrophosphate inhibits the reaction [Simvastatin inhibits the reaction [Lipopolysaccharides results in decreased activity of RHOA protein]] (PMID 18625914)
- Simvastatin inhibits the reaction [Lipopolysaccharides results in decreased activity of RHOA protein] (PMID 18625914)
- TLR4 mutant form inhibits the reaction [Lipopolysaccharides results in increased activity of RHOA] (PMID 22226621)
- [S-(1,2-dichlorovinyl)cysteine affects the susceptibility to Lipopolysaccharides] which results in increased expression of RHOBTB1 mRNA (PMID 35811015)
- [S-(1,2-dichlorovinyl)cysteine co-treated with Lipopolysaccharides] results in decreased expression of RHOBTB1 mRNA (PMID 35811015)
- [S-(1,2-dichlorovinyl)cysteine affects the susceptibility to Lipopolysaccharides] which results in increased expression of RHOBTB2 mRNA (PMID 35811015)
- [S-(1,2-dichlorovinyl)cysteine affects the susceptibility to Lipopolysaccharides] which results in increased expression of RHOF mRNA (PMID 35811015)
- [S-(1,2-dichlorovinyl)cysteine affects the susceptibility to Lipopolysaccharides] which results in increased expression of RHOV mRNA (PMID 35811015)
- 15-deoxy-delta(12,14)-prostaglandin J2 inhibits the reaction [Lipopolysaccharides results in increased expression of RIGI mRNA] (PMID 16303604)
- Plant Extracts affects the reaction [Lipopolysaccharides affects the expression of RIGI mRNA] (PMID 28070326)
- Polymyxin B inhibits the reaction [Lipopolysaccharides results in increased expression of RIGI mRNA] (PMID 27183587)
- RIGI protein affects the reaction [Lipopolysaccharides results in increased expression of SELE mRNA] (PMID 27183587)
- RIGI protein affects the reaction [Lipopolysaccharides results in increased expression of VCAM1 mRNA] (PMID 27183587)
- RIGI protein affects the reaction [Lipopolysaccharides results in increased expression of VCAM1 protein] (PMID 27183587)
- RIGI protein affects the reaction [TLR4 protein affects the reaction [Lipopolysaccharides results in increased expression of SELE mRNA]] (PMID 27183587)
- RIGI protein affects the reaction [TLR4 protein affects the reaction [Lipopolysaccharides results in increased expression of VCAM1 mRNA]] (PMID 27183587)
- S-(1,2-dichlorovinyl)cysteine inhibits the reaction [Lipopolysaccharides results in increased expression of RIGI mRNA] (PMID 35811015)
- TLR4 protein affects the reaction [RIGI protein affects the reaction [Lipopolysaccharides results in increased expression of SELE mRNA]] (PMID 27183587)
- TLR4 protein affects the reaction [RIGI protein affects the reaction [Lipopolysaccharides results in increased expression of VCAM1 mRNA]] (PMID 27183587)
- [S-(1,2-dichlorovinyl)cysteine affects the susceptibility to Lipopolysaccharides] which results in increased expression of RIMBP3 mRNA (PMID 35811015)
- [S-(1,2-dichlorovinyl)cysteine co-treated with Lipopolysaccharides] results in decreased expression of RIMBP3 mRNA (PMID 35811015)
- [S-(1,2-dichlorovinyl)cysteine affects the susceptibility to Lipopolysaccharides] which results in increased expression of RIMBP3B mRNA (PMID 35811015)
- [S-(1,2-dichlorovinyl)cysteine co-treated with Lipopolysaccharides] results in decreased expression of RIMBP3B mRNA (PMID 35811015)
- [S-(1,2-dichlorovinyl)cysteine affects the susceptibility to Lipopolysaccharides] which results in increased expression of RIMBP3C mRNA (PMID 35811015)
- [S-(1,2-dichlorovinyl)cysteine affects the susceptibility to Lipopolysaccharides] which results in increased expression of RIMKLA mRNA (PMID 35811015)
- [S-(1,2-dichlorovinyl)cysteine affects the susceptibility to Lipopolysaccharides] which results in increased expression of RIMKLB mRNA (PMID 35811015)
- [S-(1,2-dichlorovinyl)cysteine affects the susceptibility to Lipopolysaccharides] which results in increased expression of RIMS1 mRNA (PMID 35811015)
- [S-(1,2-dichlorovinyl)cysteine affects the susceptibility to Lipopolysaccharides] which results in increased expression of RIMS3 mRNA (PMID 35811015)
- S-(1,2-dichlorovinyl)cysteine inhibits the reaction [Lipopolysaccharides results in increased expression of RIMS4 mRNA] (PMID 35811015)
- [S-(1,2-dichlorovinyl)cysteine affects the susceptibility to Lipopolysaccharides] which results in increased expression of RIN1 mRNA (PMID 35811015)
- [S-(1,2-dichlorovinyl)cysteine co-treated with Lipopolysaccharides] results in decreased expression of RIN1 mRNA (PMID 35811015)
- [S-(1,2-dichlorovinyl)cysteine co-treated with Lipopolysaccharides] results in decreased expression of RIN2 mRNA (PMID 35811015)
- [S-(1,2-dichlorovinyl)cysteine affects the susceptibility to Lipopolysaccharides] which results in increased expression of RIPK2 mRNA (PMID 35811015)
- [S-(1,2-dichlorovinyl)cysteine affects the susceptibility to Lipopolysaccharides] which results in increased expression of RIPOR3 mRNA (PMID 35811015)
- [S-(1,2-dichlorovinyl)cysteine co-treated with Lipopolysaccharides] results in decreased expression of RIPOR3 mRNA (PMID 35811015)
- [S-(1,2-dichlorovinyl)cysteine co-treated with Lipopolysaccharides] results in increased expression of RN7SKP203 mRNA (PMID 35811015)
- S-(1,2-dichlorovinyl)cysteine inhibits the reaction [Lipopolysaccharides results in increased expression of RN7SKP26 mRNA] (PMID 35811015)
- [S-(1,2-dichlorovinyl)cysteine affects the susceptibility to Lipopolysaccharides] which results in increased expression of RN7SKP276 mRNA (PMID 35811015)
- [S-(1,2-dichlorovinyl)cysteine co-treated with Lipopolysaccharides] results in decreased expression of RN7SKP276 mRNA (PMID 35811015)
- [S-(1,2-dichlorovinyl)cysteine affects the susceptibility to Lipopolysaccharides] which results in increased expression of RN7SL124P mRNA (PMID 35811015)
- [S-(1,2-dichlorovinyl)cysteine co-treated with Lipopolysaccharides] results in increased expression of RN7SL124P mRNA (PMID 35811015)
- [S-(1,2-dichlorovinyl)cysteine affects the susceptibility to Lipopolysaccharides] which results in increased expression of RN7SL138P mRNA (PMID 35811015)
- S-(1,2-dichlorovinyl)cysteine inhibits the reaction [Lipopolysaccharides results in increased expression of RN7SL326P mRNA] (PMID 35811015)
- [S-(1,2-dichlorovinyl)cysteine affects the susceptibility to Lipopolysaccharides] which results in increased expression of RN7SL32P mRNA (PMID 35811015)
- [S-(1,2-dichlorovinyl)cysteine affects the susceptibility to Lipopolysaccharides] which results in increased expression of RN7SL470P mRNA (PMID 35811015)
- [S-(1,2-dichlorovinyl)cysteine affects the susceptibility to Lipopolysaccharides] which results in increased expression of RN7SL559P mRNA (PMID 35811015)
- [S-(1,2-dichlorovinyl)cysteine affects the susceptibility to Lipopolysaccharides] which results in increased expression of RN7SL751P mRNA (PMID 35811015)
- [S-(1,2-dichlorovinyl)cysteine co-treated with Lipopolysaccharides] results in increased expression of RN7SL751P mRNA (PMID 35811015)
- [S-(1,2-dichlorovinyl)cysteine affects the susceptibility to Lipopolysaccharides] which results in increased expression of RNA5SP268 mRNA (PMID 35811015)
- [S-(1,2-dichlorovinyl)cysteine co-treated with Lipopolysaccharides] results in increased expression of RND1 mRNA (PMID 35811015)
- S-(1,2-dichlorovinyl)cysteine inhibits the reaction [Lipopolysaccharides results in increased expression of RND1 mRNA] (PMID 35811015)
- [S-(1,2-dichlorovinyl)cysteine co-treated with Lipopolysaccharides] results in increased expression of RND2 mRNA (PMID 35811015)
- [S-(1,2-dichlorovinyl)cysteine affects the susceptibility to Lipopolysaccharides] which results in increased expression of RNF125 mRNA (PMID 35811015)
- [S-(1,2-dichlorovinyl)cysteine co-treated with Lipopolysaccharides] results in decreased expression of RNF125 mRNA (PMID 35811015)
- [S-(1,2-dichlorovinyl)cysteine affects the susceptibility to Lipopolysaccharides] which results in increased expression of RNF144A mRNA (PMID 35811015)
- [S-(1,2-dichlorovinyl)cysteine affects the susceptibility to Lipopolysaccharides] which results in increased expression of RNF144B mRNA (PMID 35811015)
- [S-(1,2-dichlorovinyl)cysteine co-treated with Lipopolysaccharides] results in increased expression of RNF144B mRNA (PMID 35811015)
- [S-(1,2-dichlorovinyl)cysteine co-treated with Lipopolysaccharides] results in decreased expression of RNF152 mRNA (PMID 35811015)
- [S-(1,2-dichlorovinyl)cysteine co-treated with Lipopolysaccharides] results in decreased expression of RNF157 mRNA (PMID 35811015)
- [S-(1,2-dichlorovinyl)cysteine affects the susceptibility to Lipopolysaccharides] which results in increased expression of RNF157-AS1 mRNA (PMID 35811015)
- [S-(1,2-dichlorovinyl)cysteine affects the susceptibility to Lipopolysaccharides] which results in increased expression of RNF166 mRNA (PMID 35811015)
- [S-(1,2-dichlorovinyl)cysteine affects the susceptibility to Lipopolysaccharides] which results in increased expression of RNF19B mRNA (PMID 35811015)
- [S-(1,2-dichlorovinyl)cysteine co-treated with Lipopolysaccharides] results in increased expression of RNF19B mRNA (PMID 35811015)
- [S-(1,2-dichlorovinyl)cysteine affects the susceptibility to Lipopolysaccharides] which results in increased expression of RNF212B mRNA (PMID 35811015)
- [S-(1,2-dichlorovinyl)cysteine co-treated with Lipopolysaccharides] results in increased expression of RNF212B mRNA (PMID 35811015)
- [S-(1,2-dichlorovinyl)cysteine affects the susceptibility to Lipopolysaccharides] which results in increased expression of RNF213 mRNA (PMID 35811015)
- benzyloxycarbonylleucyl-leucyl-leucine aldehyde inhibits the reaction [RNF31 protein inhibits the reaction [Lipopolysaccharides results in increased expression of TNFAIP3 protein]] (PMID 34416243)
- ethyl 6-(N-(2-chloro-4-fluorophenyl)sulfamoyl)cyclohex-1-ene-1-carboxylate inhibits the reaction [RNF31 protein inhibits the reaction [TNFAIP3 protein inhibits the reaction [Lipopolysaccharides results in increased secretion of TNF protein]]] (PMID 34416243)
- RNF31 protein affects the reaction [Lipopolysaccharides results in increased secretion of TNF protein] (PMID 34416243)
- RNF31 protein inhibits the reaction [Lipopolysaccharides results in increased expression of TNFAIP3 protein] (PMID 34416243)
- RNF31 protein inhibits the reaction [TNFAIP3 protein inhibits the reaction [Lipopolysaccharides results in increased secretion of TNF protein]] (PMID 34416243)
- RNF31 protein promotes the reaction [Lipopolysaccharides results in increased secretion of TNF protein] (PMID 34416243)
- TNFAIP3 protein affects the reaction [RNF31 protein affects the reaction [Lipopolysaccharides results in increased secretion of TNF protein]] (PMID 34416243)
- [S-(1,2-dichlorovinyl)cysteine affects the susceptibility to Lipopolysaccharides] which results in increased expression of RNU6-1316P mRNA (PMID 35811015)
- [S-(1,2-dichlorovinyl)cysteine co-treated with Lipopolysaccharides] results in increased expression of RNU6-173P mRNA (PMID 35811015)
- [S-(1,2-dichlorovinyl)cysteine affects the susceptibility to Lipopolysaccharides] which results in increased expression of RNU6-37P mRNA (PMID 35811015)
- S-(1,2-dichlorovinyl)cysteine inhibits the reaction [Lipopolysaccharides results in decreased expression of RNU6-403P mRNA] (PMID 35811015)
- [S-(1,2-dichlorovinyl)cysteine affects the susceptibility to Lipopolysaccharides] which results in increased expression of RNU6-638P mRNA (PMID 35811015)
- S-(1,2-dichlorovinyl)cysteine inhibits the reaction [Lipopolysaccharides results in decreased expression of RNU6-63P mRNA] (PMID 35811015)
- [S-(1,2-dichlorovinyl)cysteine co-treated with Lipopolysaccharides] results in increased expression of RNU6-807P mRNA (PMID 35811015)
- [S-(1,2-dichlorovinyl)cysteine co-treated with Lipopolysaccharides] results in increased expression of RNU6-925P mRNA (PMID 35811015)
- [Lipopolysaccharides co-treated with Resveratrol] results in increased expression of RNU6ATAC mRNA (PMID 26667767)
- [S-(1,2-dichlorovinyl)cysteine affects the susceptibility to Lipopolysaccharides] which results in increased expression of RNU6ATAC16P mRNA (PMID 35811015)
- [S-(1,2-dichlorovinyl)cysteine co-treated with Lipopolysaccharides] results in decreased expression of RNU6ATAC18P mRNA (PMID 35811015)
- [S-(1,2-dichlorovinyl)cysteine affects the susceptibility to Lipopolysaccharides] which results in increased expression of RNU7-40P mRNA (PMID 35811015)
- S-(1,2-dichlorovinyl)cysteine inhibits the reaction [Lipopolysaccharides results in increased expression of RNU7-45P mRNA] (PMID 35811015)
- [S-(1,2-dichlorovinyl)cysteine affects the susceptibility to Lipopolysaccharides] which results in increased expression of RNVU1-32 mRNA (PMID 35811015)
- [S-(1,2-dichlorovinyl)cysteine affects the susceptibility to Lipopolysaccharides] which results in increased expression of ROBO1 mRNA (PMID 35811015)
- [S-(1,2-dichlorovinyl)cysteine affects the susceptibility to Lipopolysaccharides] which results in increased expression of ROR1-AS1 mRNA (PMID 35811015)
- [S-(1,2-dichlorovinyl)cysteine co-treated with Lipopolysaccharides] results in increased expression of ROR1-AS1 mRNA (PMID 35811015)
- [S-(1,2-dichlorovinyl)cysteine affects the susceptibility to Lipopolysaccharides] which results in increased expression of RORA mRNA (PMID 35811015)
- S-(1,2-dichlorovinyl)cysteine inhibits the reaction [Lipopolysaccharides results in decreased expression of RORA-AS1 mRNA] (PMID 35811015)
- Lipopolysaccharides inhibits the reaction [Propofol results in decreased expression of RORB mRNA] (PMID 35953652)
- Lipopolysaccharides inhibits the reaction [Sevoflurane results in decreased expression of RORB mRNA] (PMID 35953652)
- [S-(1,2-dichlorovinyl)cysteine affects the susceptibility to Lipopolysaccharides] which results in increased expression of RORB mRNA (PMID 35811015)
- [S-(1,2-dichlorovinyl)cysteine co-treated with Lipopolysaccharides] results in increased expression of RORB mRNA (PMID 35811015)
- [S-(1,2-dichlorovinyl)cysteine affects the susceptibility to Lipopolysaccharides] which results in increased expression of ROS1 mRNA (PMID 35811015)
- [S-(1,2-dichlorovinyl)cysteine co-treated with Lipopolysaccharides] results in increased expression of ROS1 mRNA (PMID 35811015)
- [S-(1,2-dichlorovinyl)cysteine affects the susceptibility to Lipopolysaccharides] which results in increased expression of RPA4 mRNA (PMID 35811015)
- [S-(1,2-dichlorovinyl)cysteine affects the susceptibility to Lipopolysaccharides] which results in increased expression of RPGRIP1 mRNA (PMID 35811015)
- [S-(1,2-dichlorovinyl)cysteine affects the susceptibility to Lipopolysaccharides] which results in increased expression of RPL10P7 mRNA (PMID 35811015)
- [S-(1,2-dichlorovinyl)cysteine co-treated with Lipopolysaccharides] results in increased expression of RPL10P7 mRNA (PMID 35811015)
- S-(1,2-dichlorovinyl)cysteine inhibits the reaction [Lipopolysaccharides results in decreased expression of RPL12P27 mRNA] (PMID 35811015)
- [S-(1,2-dichlorovinyl)cysteine affects the susceptibility to Lipopolysaccharides] which results in increased expression of RPL17-C18ORF32 mRNA (PMID 35811015)
- [S-(1,2-dichlorovinyl)cysteine co-treated with Lipopolysaccharides] results in increased expression of RPL17-C18ORF32 mRNA (PMID 35811015)
- [S-(1,2-dichlorovinyl)cysteine affects the susceptibility to Lipopolysaccharides] which results in increased expression of RPL23AP93 mRNA (PMID 35811015)
